RNF181 (Homo sapiens): relations recorded in Comparative Toxicogenomics Database
This database curates links between chemicals and genes. Its gene-to-gene pairs are inferred by rule, often only because both genes are linked to the same chemical, so the cited papers may not show a direct effect.

RNF181 has its state changed by AQP7 [PMID 11972053, 32406909]; AQP9 [PMID 11972053, 19341753, 32406909]; AS3MT [PMID 28537708, 32406909]; CTSL [PMID 23968587, 32406909]; GSTO1 [PMID 16930657, 32406909]; PNP [PMID 12928150, 19248796, 32406909]; SLCO1B1 [PMID 16479312, 32406909].
RNF181 is affected by 17beta-estradiol [PMID 23019147]; DDT [PMID 25014179]; Delta(9)-tetrahydrocannabinol [PMID 29691375]; Lactic Acid [PMID 30851411]; N(alpha)-methyl-L-tryptophan [PMID 31054353]; arsenite(3-) [PMID 32406909]; bisphenol A [PMID 33391824]; cadmium dichloride [PMID 24527689]; chloropicrin [PMID 26352163]; copper(II) chloride [PMID 17211630]; cyclosporin A [PMID 20106945, 27989131]; diazinon [PMID 22964155]; dicrotophos [PMID 28302478]; glycidyl methacrylate [PMID 36641056]; hydrogen peroxide [PMID 20044591]; tunicamycin [PMID 22378314, 29453283]; valproic acid [PMID 21427059, 29154799].
RNF181 is in a complex with G3BP1.